Organism: Homo sapiens

Regulation collected from pathway and interaction resources:
MAST2 (Microtubule-associated serine/threonine-protein kinase 2) acts on [this gene product] [HPRD, PhosphoPoint; PMID 11099500]

Intercellular roles and location: cell surface, intracellular, plasma membrane, receptor, transmembrane, transporter

Target: SLC34A1
Identifier: Q06495
Protein name: Sodium-dependent phosphate transport protein 2A